L-valine biosynthesis in Magnetococcus marinus (strain ATCC BAA-1437 / JCM 17883 / MC-1)

Class: Amino-acid biosynthesis

Sub-pathway: L-valine from pyruvate
Step 2 of 4: Ketol-acid reductoisomerase (NADP(+)), gene ilvC (Mmc1_0900), UniProt A0L626, EC 1.1.1.86
  (2R)-2,3-dihydroxy-3-methylbutanoate + NADP(+) = (2S)-2-acetolactate + NADPH + H(+) [RHEA:22068]
  (2R,3R)-2,3-dihydroxy-3-methylpentanoate + NADP(+) = (S)-2-ethyl-2-hydroxy-3-oxobutanoate + NADPH + H(+) [RHEA:13493]
  Cofactors: Mg(2+)
  Function: Involved in the biosynthesis of branched-chain amino acids (BCAA). Catalyzes an alkyl-migration followed by a ketol-acid reduction of (S)-2-acetolactate (S2AL) to yield (R)-2,3-dihydroxy-isovalerate. In the isomerase reaction, S2AL is rearranged via a Mg-dependent methyl migration to produce 3-hydroxy-3-methyl-2-ketobutyrate (HMKB). In the reductase reaction, this 2-ketoacid undergoes a metal-dependent reduction by NADPH to yield (R)-2,3-dihydroxy-isovalerate.
  Evidence for the pathway: by sequence model
Step 3 of 4: Dihydroxy-acid dehydratase, gene ilvD (Mmc1_1838), UniProt A0L8Q3, EC 4.2.1.9
  (2R)-2,3-dihydroxy-3-methylbutanoate => 3-methyl-2-oxobutanoate + H2O [RHEA:24809]
  (2R,3R)-2,3-dihydroxy-3-methylpentanoate => (S)-3-methyl-2-oxopentanoate + H2O [RHEA:27694]
  Cofactors: [2Fe-2S] cluster, Mg(2+)
  Evidence for the pathway: by sequence model
